Pathway: (R)-mevalonate biosynthesis
Organism: Allochromatium vinosum (strain ATCC 17899 / DSM 180 / NBRC 103801 / NCIMB 10441 / D) (Chromatium vinosum)

Class: Metabolic intermediate biosynthesis

Sub-pathway: (R)-mevalonate from acetyl-CoA
Step 1 of 3: Acetyl-CoA acetyltransferase, gene phaA (Alvin_0063), UniProt P45369, EC 2.3.1.9
  2 acetyl-CoA = acetoacetyl-CoA + CoA [RHEA:21036]
  Location: Cytoplasm
